Reaction: 5-amino-4-chloro-2-(2-hydroxymuconoyl)pyridazin-3(2H)-one (MNXM1371731) + 2 H(+) (MNXM1) = 5-amino-4-chloro-2-(2,3-dihydroxyphenyl)pyridazin-3(2H)-one (MNXM4386) + O2 (MNXM735438)
Mass and charge balanced.
Compounds:
- 5-amino-4-chloro-2-(2-hydroxymuconoyl)pyridazin-3(2H)-one (MNXM1371731; chebi:58308), C10H6ClN3O5, charge -2, SMILES NC1=C(Cl)C(=O)N(C(=O)/C([O-])=C/C=C/C(=O)[O-])N=C1
- H(+) (MNXM1; mnx:PROTON), H, charge 1, SMILES [H+]
- 5-amino-4-chloro-2-(2,3-dihydroxyphenyl)pyridazin-3(2H)-one (MNXM4386; chebi:17147), C10H8ClN3O3, charge 0, SMILES NC1=C(Cl)C(=O)N(C2=C(O)C(O)=CC=C2)N=C1
- O2 (MNXM735438; chebi:15379), O2, charge 0, SMILES O=O

The same reaction in each source database:
- MetaCyc: dioxygen + 5-amino-4-chloro-2-(2,3-dihydroxyphenyl)-3(2H)-pyridazinone => 2 H+ + 5-amino-4-chloro-2-(2-hydroxymuconoyl)-3(2H)-pyridazinone
- Rhea: 5-amino-4-chloro-2-(2,3-dihydroxyphenyl)pyridazin-3(2H)-one + O2 = 5-amino-4-chloro-2-(2-hydroxymuconoyl)pyridazin-3(2H)-one + 2 H(+)

Names: chloridazon-catechol dioxygenase
EC numbers: 1.13.11.36 (chloridazon-catechol dioxygenase)
Source identifiers: MetaCyc CHLORIDAZON-CATECHOL-DIOXYGENASE-RXN, Rhea 20449
MetaNetX MNXR198174
